One subsystem of Pseudomonas aeruginosa PA14 (BioModels MODEL2205090001), a genome-scale metabolic model of Pseudomonas aeruginosa UCBPP-PA14: 16 reactions and 16 genes.
The model assigns no subsystems; reactions are grouped by the KEGG pathway of their KEGG reaction, so a group may be only a fragment of its pathway.

1. N-acetylglucosamine-6-phosphate deacetylase, EC 3.5.1.25
   N-Acetyl-D-glucosamine 6-phosphate + H2O => Acetate + D-Glucosamine 6-phosphate  (cytosol)
   Genes: PA14_15820

2. Phosphoglucosamine mutase, EC 5.4.2.10
   D-Glucosamine 1-phosphate <=> D-Glucosamine 6-phosphate  (cytosol)
   Genes: PA14_62840

3. UTP-glucose-1-phosphate uridylyltransferase (irreversible), EC 2.7.7.9, 2.7.7.64
   D-Glucose 1-phosphate + H+ + UTP => Diphosphate + UDPglucose  (cytosol)
   Genes: PA14_38350

4. UDPglucose 4-epimerase, EC 5.1.3.2
   UDPglucose <=> UDPgalactose  (cytosol)
   Genes: PA14_11260

5. UDPglucose 6-dehydrogenase, EC 1.1.1.22
   H2O + 2 NAD+ + UDPglucose => 3 H+ + 2 NADH + UDPglucuronate  (cytosol)
   Genes: PA14_18300 or PA14_38360

6. Glucose-1-phosphate adenylyltransferase, EC 2.7.7.27
   ATP + D-Glucose 1-phosphate + H+ => ADPglucose + Diphosphate  (cytosol)

7. Mannose 1 phosphate guanylyltransferase, EC 2.7.7.13, 5.3.1.8
   GTP + H+ + D-Mannose 1-phosphate => GDP-D-mannose + Diphosphate  (cytosol)
   Genes: PA14_18380 or PA14_71970

8. GDP-D-mannose dehydratase, EC 4.2.1.47
   GDP-D-mannose => GDP-4-dehydro-6-deoxy-D-mannose + H2O  (cytosol)
   Genes: PA14_71990

9. Mannose-1-phosphate guanylyltransferase (GDP), EC 2.7.7.22, 2.7.7.13, 5.3.1.8
   GDP + H+ + D-Mannose 1-phosphate => GDP-D-mannose + Phosphate  (cytosol)
   Genes: PA14_18380 or PA14_71970

10. Phosphomannomutase, EC 5.4.2.8, 5.4.2.2
   D-Mannose 1-phosphate <=> D-Mannose 6-phosphate  (cytosol)
   Genes: PA14_70270

11. UDP-N-acetylglucosamine 1-carboxyvinyltransferase, EC 2.5.1.7
   Phosphoenolpyruvate + UDP-N-acetyl-D-glucosamine => Phosphate + UDP-N-acetyl-3-O-(1-carboxyvinyl)-D-glucosamine  (cytosol)
   Genes: PA14_57810

12. UDP-N-acetylenolpyruvoylglucosamine reductase, EC 1.3.1.98
   H+ + NADPH + UDP-N-acetyl-3-O-(1-carboxyvinyl)-D-glucosamine => NADP+ + UDP-N-acetylmuramate  (cytosol)
   Genes: PA14_25550

13. UDP-N-acetylglucosamine 2-epimerase, EC 5.1.3.14
   UDP-N-acetyl-D-glucosamine <=> UDP-N-acetyl-D-mannosamine  (cytosol)
   Genes: PA14_23370

14. UDP-N-acetyl-mannosamine (2NAc3N) acid acetylase
   UDP-N-acetyl-D-mannosamine (2NAc3N) acid + Acetyl-ACP <=> UDP-N-acetyl-D-manosamine (2NAc3NAc) acid + Acyl carrier protein  (cytosol)
   Genes: PA14_69170

15. UDP-N-acetyl-D-glucosamine 4-epimerase, EC 5.1.3.7
   UDP-N-acetyl-D-glucosamine <=> UDP-N-acetyl-D-galactosamine  (cytosol)
   Genes: PA14_23470

16. rJB00277
   UDP-N-acetyl-D-galactosamine + NAD+ + H+ <=> NADH + H2O + UDP-N-acetyl fucosamine  (cytosol)
   Genes: PA14_23450

Subsystem: Amino sugar and nucleotide sugar metabolism